3-hydroxy-L-homotyrosine biosynthesis (MetaCyc pathway)

5 reactions in ModelSEED biochemistry, ordered through shared intermediates.

1. H2O + Acetyl-CoA + p-hydroxyphenylpyruvate => CoA + H+ + 2-(4-hydroxybenzyl)-malate
  unnamed reaction, rxn46485
2. 2-(4-hydroxybenzyl)-malate <=> 3-(4-hydroxybenzyl)-malate
  unnamed reaction, rxn40922; EC 5.4.4.-; dG'0 1.8 +/- 0.2 kcal/mol (eQuilibrator)
3. NAD + 3-(4-hydroxybenzyl)-malate <=> NADH + CO2 + 4-(4-hydroxyphenyl)-2-oxobutanoate
  unnamed reaction, rxn42664
4. alpha-Amino acid + 4-(4-hydroxyphenyl)-2-oxobutanoate <=> 2-Oxo acid + L-Homotyrosine
  unnamed reaction, rxn48453
5. O2 + 2-Oxoglutarate + L-Homotyrosine => CO2 + Succinate + 3-hydroxy-L-homotyrosine
  unnamed reaction, rxn42093

Classes: Other Amino Acid Biosynthesis; Amino Acid Biosynthesis